Target: FANCI
Organism: Homo sapiens
Identifier: Q9NVI1
Protein name: Fanconi anemia group I protein

Regulation collected from pathway and interaction resources:
- FANCL (E3 ubiquitin-protein ligase FANCL) activates FANCI [ACSN, HINT, SIGNOR, SPIKE, Wang; PMID 12535671, 12972610, 16697054, 18550849, 18931676, 19282663, 19622404, 19686080, 19772495, 19847258, 20832754, 21948210, 22266823, 22615860, 22657828, 23253856, 23444773, 24089143, 24095737, 8020957, 24623813, 27986371, 30456385, 32092106, 32510829, 33686268, 36385258, 18985065, 19622405]
- FANCA (Fanconi anemia group A protein) activates FANCI [ACSN, HINT, Wang; PMID 12535671, 12972610, 16697054, 18550849, 18931676, 19282663, 19622404, 19686080, 19772495, 19847258, 20832754, 21948210, 22266823, 22615860, 22657828, 23253856, 23444773, 24089143, 24095737, 8020957, 33686268]
- FAAP100 (Fanconi anemia core complex-associated protein 100) activates FANCI [ACSN, Wang; PMID 12535671, 12972610, 16697054, 18550849, 18931676, 19282663, 19622404, 19686080, 19772495, 19847258, 20832754, 21948210, 22266823, 22615860, 22657828, 23253856, 23444773, 24089143, 24095737, 8020957]
- FAAP24 (Fanconi anemia core complex-associated protein 24) activates FANCI [ACSN, Wang; PMID 12535671, 12972610, 16697054, 18550849, 18931676, 19282663, 19622404, 19686080, 19772495, 19847258, 20832754, 21948210, 22266823, 22615860, 22657828, 23253856, 23444773, 24089143, 24095737, 8020957]
- FANCB (Fanconi anemia group B protein) activates FANCI [ACSN, Wang; PMID 12535671, 12972610, 16697054, 18550849, 18931676, 19282663, 19622404, 19686080, 19772495, 19847258, 20832754, 21948210, 22266823, 22615860, 22657828, 23253856, 23444773, 24089143, 24095737, 8020957]
- FANCC (Fanconi anemia group C protein) activates FANCI [ACSN, Wang; PMID 12535671, 12972610, 16697054, 18550849, 18931676, 19282663, 19622404, 19686080, 19772495, 19847258, 20832754, 21948210, 22266823, 22615860, 22657828, 23253856, 23444773, 24089143, 24095737, 8020957]
- FANCE (Fanconi anemia group E protein) activates FANCI [ACSN, Wang; PMID 12535671, 12972610, 16697054, 18550849, 18931676, 19282663, 19622404, 19686080, 19772495, 19847258, 20832754, 21948210, 22266823, 22615860, 22657828, 23253856, 23444773, 24089143, 24095737, 8020957]
- FANCF (Fanconi anemia group F protein) activates FANCI [ACSN, Wang; PMID 12535671, 12972610, 16697054, 18550849, 18931676, 19282663, 19622404, 19686080, 19772495, 19847258, 20832754, 21948210, 22266823, 22615860, 22657828, 23253856, 23444773, 24089143, 24095737, 8020957]
- FANCG (Fanconi anemia group G protein) activates FANCI [ACSN, Wang; PMID 12535671, 12972610, 16697054, 18550849, 18931676, 19282663, 19622404, 19686080, 19772495, 19847258, 20832754, 21948210, 22266823, 22615860, 22657828, 23253856, 23444773, 24089143, 24095737, 8020957]
- FANCM (Fanconi anemia group M protein) activates FANCI [ACSN, Wang; PMID 12535671, 12972610, 16697054, 18550849, 18931676, 19282663, 19622404, 19686080, 19772495, 19847258, 20832754, 21948210, 22266823, 22615860, 22657828, 23253856, 23444773, 24089143, 24095737, 8020957]
- HES1 (Transcription factor HES-1) activates FANCI [ACSN, Wang; PMID 12535671, 12972610, 16697054, 18550849, 18931676, 19282663, 19622404, 19686080, 19772495, 19847258, 20832754, 21948210, 22266823, 22615860, 22657828, 23253856, 23444773, 24089143, 24095737, 8020957]
- ATR (Serine/threonine-protein kinase ATR) activates FANCI [ACSN, PhosphoSite, REACH, SIGNOR, SPIKE, Sparser, Wang; PMID 11877377, 15459660, 15798197, 17102137, 17116885, 17296725, 17384638, 17582221, 18677104, 18931676, 19282663, 19622404, 19686080, 19793801, 19101576, 32117957, 23723247]
- USP1 (Ubiquitin carboxyl-terminal hydrolase 1) inhibits (majority of sources) or activates FANCI [ACSN, HINT, SIGNOR, SPIKE, Wang; PMID 18082604, 18082605, 18931676, 19075014, 19217432, 19264559, 19622404, 19686080, 23589330, 27986371, 30456385, 32510829, 36385258, 18985065, 17488615]
- WDR48 (WD repeat-containing protein 48) activates FANCI [ACSN, BioGRID, HINT, Wang; PMID 18082604, 18082605, 18931676, 19075014, 19217432, 19264559, 19622404, 19686080, 23589330, 35703356, 21896657, 27239033, 33795880, 36170365]
- UBE2T (Ubiquitin-conjugating enzyme E2 T) activates FANCI [ACSN, HINT, SPIKE, Wang; PMID 18931676, 19622404, 19686080, 22615860, 33686268, 17768402]
- ATM (Serine-protein kinase ATM) activates FANCI [HPRD, PhosphoSite, SIGNOR, SPIKE, iPTMnet, phosphoELM; PMID 28636932, 32117957, 17412408, 17525332]
- DUSP1 (Dual specificity protein phosphatase 1) inhibits FANCI [SPIKE; PMID 17488615]
- FAAP100+FAAP24+FANCA+FANCB+FANCC+FANCE+FANCF+FANCG+FANCL+FANCM complex activates FANCI [SIGNOR; PMID 18985065]
- FANCA+FANCB+FANCC+FANCE+FANCF+FANCG+FANCL+FANCM complex activates FANCI [SPIKE; PMID 17488615]
- Signalling regulators without a cited paper, each activates FANCI: BRCA1 [Wang]
- AR (Androgen receptor) regulates transcription of FANCI [HTRIdb; PMID 20610535]
- ESR1 (Estrogen receptor) regulates transcription of FANCI [HTRIdb; PMID 18414489]
- Phosphorylation at Ser556 by ATR [PhosphoSite, Sparser; PMID 32117957]; ATM [PhosphoSite]
- Phosphorylation at Ser559 by ATM [PhosphoSite]; ATR [PhosphoSite]
- Phosphorylation at Ser565 by ATR [PhosphoSite]
- Phosphorylation at Ser730 by ATM [HPRD, PhosphoSite, SIGNOR, phosphoELM; PMID 17412408]
- Binding partners, no direction known: ILK [HINT, IntAct, SPIKE; PMID 17353931, 32707033, 17145710]; POLN [SPIKE; PMID 19995904]

Intercellular roles and location: intracellular